methyl red
Rattus norvegicus, Comparative Toxicogenomics Database, MeSH C008492

Effects on cell and tissue processes:
- methyl red results in increased positive regulation of cell death, in Pituitary Gland, Cell Line, Tumor (PMID 31566444)
